EC 4.2.3.4: 3-dehydroquinate synthase (BRENDA) (part 2 of 2)
Reaction: 3-deoxy-D-arabino-hept-2-ulosonate 7-phosphate = 3-dehydroquinate + phosphate

Bender, S.; Mehdi, S.; Knowles, J. Dehydroquinate synthase: The role of divalent metal cations and of nicotinamide adenine dinucleotide in catalysis (1989), Biochemistry, 28, 7555-7560.
Organisms: Escherichia coli, Escherichia coli RB791
Substrates and products: 3-deoxy-D-arabino-hept-2-ulosonate 7-phosphate -> 3-dehydroquinate + phosphate [Escherichia coli, Escherichia coli RB791]
Cofactors: NAD+ (required for activity) [Escherichia coli]
Metals and ions: Cd2+ (reconstitution of the apoenzyme with Cd2+ restores activity to12% of the level observed with the Co2+-holoenzyme) [Escherichia coli]; Co2+ (contains 1 mol of Co2+, required for 100% activity) [Escherichia coli]; Cu2+ (reconstitution of the apoenzyme with Zn2+ restores activity to 9% of the level observed with the Co2+-holoenzyme) [Escherichia coli]; Mn2+ (reconstitution of the apoenzyme with Mn2+ restores activity to 10% of the level observed with the Co2+-holoenzyme) [Escherichia coli]; no activity in the presence of Mg2+, Ca2+, Sr2+, and Ba2+ [Escherichia coli]; Ni2+ (reconstitution of the apoenzyme with Ni2+ restores activity to 23% of the level observed with the Co2+-holoenzyme) [Escherichia coli]; Zn2+ (reconstitution of the apoenzyme with Zn2+ restores activity to 53% of the level observed with the Co2+-holoenzyme) [Escherichia coli]
Inhibitors (-): EDTA (treatment of the Co2+-holoenzyme with EDTA in the absence of substrate results in the rapid loss of catalytic activity) [Escherichia coli]
KM: 0.00055 mM for 3-deoxy-D-arabino-hept-2-ulosonate 7-phosphate (at 20°C and pH 8.5) [Escherichia coli]; 0.0006 mM for 3-deoxy-D-arabino-hept-2-ulosonate 7-phosphate (at 20°C and pH 6.5) [Escherichia coli]
kcat: 25000 s-1 for 3-deoxy-D-arabino-hept-2-ulosonate 7-phosphate (at 20°C and pH 7.8) [Escherichia coli]
Storage: 4°C, free enzyme in the presence of Co2+ and NAD+, at pH 7.5 in 100 mM MOPS buffer, several months, the enzyme remains stable [Escherichia coli]
Names used: dehydroquinate synthase [Escherichia coli]

Bender, S.; Widlanski, T.; Knowles, J. Dehydroquinate synthase: The use of substrate analogues to probe the early steps of the catalyzed reaction (1989), Biochemistry, 28, 7560-7572.
Organisms: Escherichia coli, Escherichia coli RB791
Substrates and products: 3-deoxy-D-arabino-hept-2-ulosonate 7-phosphate -> 3-dehydroquinate + phosphate [Escherichia coli, Escherichia coli RB791]
Cofactors: NAD+ [Escherichia coli]
Metals and ions: Co2+ (required) [Escherichia coli]
Inhibitors (-): [(1R)-(1alpha,3beta,4alpha ,5beta)]-5-(2-phosphonoethyl)-1,3,4-trihydroxycyclohexane-1-carboxylic acid [Escherichia coli]; [(1R)-(1alpha,3beta,4alpha,5beta)]-1,4,5-trihydroxy-3-(phosphonooxy)-cyclohexane-1-carboxylate [Escherichia coli]; [(1R)-(1alpha,3beta,4alpha,5beta)]-5-(E)-(2-phosphonoethenyl)-1,3,4-trihydroxycyclohexane-1-carboxylic acid [Escherichia coli]; [(1R)-(1alpha,3beta,4alpha,5beta)]-5-(phosphonomethyl)-1,3,4-trihydroxycyclohexane-1-carboxylic acid (slow binding inhibitor) [Escherichia coli]; [(1R)-(1alpha,3beta,4alpha,5beta)]-5-(Z)-(2-phosphonoethenyl)-1,3,4-trihydroxycyclohexane-1-carboxylic acid [Escherichia coli]; [(2R)-(2alpha,4beta,5alpha,6beta)]-6-(2-phosphonoethyl)-2,4,5-trihydroxytetrahydropyran-2-carboxylate [Escherichia coli]; [(2R)-(2alpha,4beta,5alpha,6beta)]-6-(phosphonomethyl)-2,4,5-trihydroxytetrahydropyran-2-carboxylate [Escherichia coli]
Names used: dehydroquinate synthase [Escherichia coli]

Negron, L.; Patchett, M.L.; Parker, E.J. Expression, purification, and characterisation of dehydroquinate synthase from Pyrococcus furiosus (2011), Enzyme Res., 2011, 134893.
Organisms: Pyrococcus furiosus
Protein: aroB (Q8U0A8)
Natural substrates and products: 3-deoxy-D-arabino-hept-2-ulosonate 7-phosphate -> 3-dehydroquinate + phosphate (the enzyme catalyses the second step of the shikimate pathway to aromatic compounds)
Substrates and products: 3-deoxy-D-arabino-hept-2-ulosonate 7-phosphate -> 3-dehydroquinate + phosphate
Metals and ions: Cd2+ (activates); Co2+ (activates); Mn2+ (activates); Zn2+ (activates)
Inhibitors (-): EDTA (inactivates the enzyme, and enzyme activity is restored by several divalent metal ions including (in order of decreasing effectiveness) Cd2+, Co2+, Zn2+, and Mn2+)
KM: 0.0037 mM for 3-deoxy-D-arabino-hept-2-ulosonate 7-phosphate (pH 6.8, 60°C)
kcat: 3 s-1 for 3-deoxy-D-arabino-hept-2-ulosonate 7-phosphate (pH 6.8, 60°C)
kcat/KM: 811 mM-1 s-1 for 3-deoxy-D-arabino-hept-2-ulosonate 7-phosphate (pH 6.8, 60°C)
Function: physiological function (the enzyme catalyses the second step of the shikimate pathway to aromatic compounds)
Subunits: homodimer (2 * 37397, electrospray ionisation mass spectrometry)
Molecular weight: 37397 Da (2 * 37397, electrospray ionisation mass spectrometry); 72000 Da (gel filtration)
pH optimum: 6.8
pH range: 6.3-9.5 (pH 6.3: 65% of maximal activity, pH 9.5: about 65% of maximal activity)
Temperature range: 90 °C (active up to)
Thermal stability: 90 °C (Tm-value)
Cloning: overexpressed in Escherichia coli Rosetta DE3. The enzyme is insoluble when expressed in Escherichia coli but is partially solubilised when KCl is included in the cell lysis buffer
Names used: DHQS

Mittelstaedt, G.; Negron, L.; Schofield, L.R.; Marsh, K.; Parker, E.J. Biochemical and structural characterisation of dehydroquinate synthase from the New Zealand kiwifruit Actinidia chinensis (2013), Arch. Biochem. Biophys., 537, 185-191.
Organisms: Actinidia chinensis
Substrates and products: 3-deoxy-D-arabino-hept-2-ulosonate 7-phosphate -> 3-dehydroquinate + phosphate
Cofactors: no cofactor: NADP+; NAD+ (required)
Metals and ions: Co2+; Fe2+ (110% of the activity in presence of Co2+); a divalent metal ion is required; Zn2+ (25% of the activity in presence of Co2+)
KM: 1.3 mM for 3-deoxy-D-arabino-hept-2-ulosonate 7-phosphate (pH 7.5, 25°C)
kcat: 20.1 s-1 for 3-deoxy-D-arabino-hept-2-ulosonate 7-phosphate (pH 7.5, 25°C)
Subunits: dimer (2 * 41097, mass spectrometry, 2 * 41098, calculated)
Molecular weight: 41097 Da (2 * 41097, mass spectrometry, 2 * 41098, calculated); 41098 Da (2 * 41097, mass spectrometry, 2 * 41098, calculated); 79200 Da (light scattering); 81000 Da (gel filtration)
Thermal stability: 41 °C (melting temperature, in presence of either Zn2+ or Co2+)
Crystal structure: molecular replacement based on the structure of Aspergillus nidulans enzyme, PDB code 1NR5, revealing a homodimeric protein. Each monomer has a NAD+ binding site nestled between the distinct N- and C-terminal domains
Cloning: expression in Escherichia coli

Isa, M.A.; Majumdhar, R.S.; Haider, S. In silico docking and molecular dynamics simulation of 3-dehydroquinate synthase (DHQS) from Mycobacterium tuberculosis (2018), J. Mol. Model., 24, 132 .
Organisms: Mycobacterium tuberculosis, Mycobacterium tuberculosis H37Rv
Protein: aroB (P9WPX9) [Mycobacterium tuberculosis, Mycobacterium tuberculosis H37Rv]
Natural substrates and products: 3-deoxy-D-arabino-hept-2-ulosonate 7-phosphate -> 3-dehydroquinate + phosphate [Mycobacterium tuberculosis, Mycobacterium tuberculosis H37Rv]
Metals and ions: Co2+ (activates) [Mycobacterium tuberculosis]; Zn2+ (activates) [Mycobacterium tuberculosis]
Inhibitors (-): ZINC04113772 [Mycobacterium tuberculosis]; ZINC08983432 [Mycobacterium tuberculosis]; ZINC11881196 [Mycobacterium tuberculosis]; ZINC12243261 [Mycobacterium tuberculosis]; ZINC12455413 [Mycobacterium tuberculosis]; ZINC14743064 [Mycobacterium tuberculosis]; ZINC14882944 [Mycobacterium tuberculosis]; ZINC14986690 [Mycobacterium tuberculosis]; ZINC18122756 [Mycobacterium tuberculosis]; ZINC19334122 [Mycobacterium tuberculosis]; ZINC20136483 [Mycobacterium tuberculosis]; ZINC20779557 [Mycobacterium tuberculosis]; ZINC633887 [Mycobacterium tuberculosis]; ZINC633895 [Mycobacterium tuberculosis]
Names used: DHQS [Mycobacterium tuberculosis]

Rapp, J.; Wagner, B.; Brilisauer, K.; Forchhammer, K. In vivo inhibition of the 3-dehydroquinate synthase by 7-deoxysedoheptulose depends on promiscuous uptake by sugar transporters in cyanobacteria (2021), Front. Microbiol., 12, 692986 .
Organisms: Trichormus variabilis
Protein: aroB (Q3M4V2)
Substrates and products: 7-phospho-2-dehydro-3-deoxy-D-arabino-heptonate -> 3-dehydroquinate + phosphate
Inhibitors (-): 7-deoxysedoheptulose (competitive, inhibitor can be taken up by the fructose ABC-transporter)
Ki: 0.0176 mM for 7-deoxysedoheptulose (pH 7.5, 29°C)
IC50: 0.0213 mM for 7-deoxysedoheptulose (pH 7.5, 29°C)
KM: 0.0018 mM for 7-phospho-2-dehydro-3-deoxy-D-arabino-heptonate (pH 7.5, 29°C)
Subunits: x * 39000, SDS-PAGE
Cloning: expression in Escherichia coli
Names used: aroB; DHQS

Neetu, N.; Katiki, M.; Dev, A.; Gaur, S.; Tomar, S.; Kumar, P. Structural and biochemical analyses reveal that chlorogenic acid inhibits the shikimate pathway (2020), J. Bacteriol., 202, e00248 .
Organisms: Providencia alcalifaciens, Providencia alcalifaciens F90-2004
Protein: X6Q997 [Providencia alcalifaciens, Providencia alcalifaciens F90-2004]
Substrates and products: 7-phospho-2-dehydro-3-deoxy-D-arabino-heptonate -> 3-dehydroquinate + phosphate [Providencia alcalifaciens, Providencia alcalifaciens F90-2004]
Cofactors: NAD+ (cofactor NAD binds in the cleft region formed between the N- and C-terminal domains of each DHQS monomer, with its nicotinamide ring oriented toward the metal ion) [Providencia alcalifaciens]
Metals and ions: Mg2+ (In the DHQS-NAD complex structure, Mg2+ shows octahedral coordination geometry, and Mg2+ coordinates with residues His248 and His265, Glu184 and three water molecules) [Providencia alcalifaciens]
Inhibitors (-): chlorogenic acid (competitive, inhibits the carbon-oxygen lyase activity of DHQS, and also inhibits the growth of Providencia alcalifaciens, Moraxella catarrhalis, Staphylococcus aureus, and Escherichia coli with MIC values of 60 to 100 microM. In the presence of aromatic amino acids supplied externally, chlorogenic acid does not show the toxic effect) [Providencia alcalifaciens]
Ki: 0.236 mM for chlorogenic acid (pH 7.4, 25°C) [Providencia alcalifaciens]
KM: 0.0074 mM for 7-phospho-2-dehydro-3-deoxy-D-arabino-heptonate (pH 7.4, 25°C) [Providencia alcalifaciens]
kcat: 1.5 s-1 for 7-phospho-2-dehydro-3-deoxy-D-arabino-heptonate (pH 7.4, 25°C) [Providencia alcalifaciens]
kcat/KM: 203 mM-1 s-1 for 7-phospho-2-dehydro-3-deoxy-D-arabino-heptonate (pH 7.4, 25°C) [Providencia alcalifaciens]
Subunits: dimer (2 * 41000, SDS-PAGE of recombinant His-tagged enzyme) [Providencia alcalifaciens]
Molecular weight: 80000 Da (PAGE) [Providencia alcalifaciens]
Crystal structure: structure in complex with NAD and with NAD plus chlorogenic acid. Chlorogenic acid occupies the substrate position and coordinates with the metal ion in the substrate-binding pocket [Providencia alcalifaciens]
Cloning: expression in Escherichia coli [Providencia alcalifaciens]
Names used: aroB [Providencia alcalifaciens]; DHQS [Providencia alcalifaciens]